Regulon: tagU regulon
Species: Bacillus subtilis 168
Database: SubtiWiki
Description: phosphotransferase, responsible for attachment of anionic polymers to peptidoglycan
Regulator gene: teichoic acid-peptidoglycan tethering enzyme (LCP component) with transcription regulator domain of major autolysin expression
Function: transfer of anionic cell wall polymers from lipid-linked precursors to peptidoglycan
Locus: BSU_35650

Repressed targets (1):
- tagU (BSU_35650), phosphotransferase, responsible for attachment of anionic polymers to peptidoglycan: auto-repression
